reversin 205
Dreissena polymorpha, Comparative Toxicogenomics Database, MeSH C120261

Reversin 205 results in decreased activity of protein:
- ABCB1 (PMID 26929997)

Interactions in context:
- [reversin 205 results in decreased activity of ABCB1 protein] which results in decreased export of calcein AM (PMID 26929997)
